# IFN-lII signalling
Organism: Mus musculus
Source: CellChatDB v2

Ligand -> receptor pairs (+ joins subunits):
Ifnl2 -> Ifnlr1+Il10rb (secreted signaling; PMID 28293236)
Ifnl3 -> Ifnlr1+Il10rb (secreted signaling; PMID 28293236)

Ligand-side genes: Ifnl2 (Interferon lambda-2); Ifnl3 (Interferon lambda-3)
Receptor genes: Ifnlr1 (Interferon lambda receptor 1); Il10rb (Interleukin-10 receptor subunit beta)